3-oxo-C87-trans-keto-mycolate-pks13 (cpd22070) in ModelSEED biochemistry

formula C86H165O3R, charge 0; SMILES *C(=O)C(CCCCCCCCCCCCCCCCCCCCCCCCCC)C(=O)CCCCCCCCCCCCCCCCC1CC1C(C)CCCCCCCCCCCCCCCCC(=O)C(C)CCCCCCCCCCCCCCCCC

Synonyms: a 3-oxo-C87-trans-keto-mycolate-[pks13]

MetaCyc 3-oxo-C87-trans-keto-mycolate-pks13

Formed in:
- 2-carboxyl-cerotoyl-pks13 + trans-keto-meroacyl-pks13-ks <=> CO2 + 3-oxo-C87-trans-keto-mycolate-pks13 (rxn26719, EC 2.1.1.-)
- H+ + RH + 2-carboxyl-cerotoyl-CoA + CPD1G-408 <=> CoA + CO2 + AMP + 3-oxo-C87-trans-keto-mycolate-pks13 (rxn44322)
Consumed in:
- 2 H+ + 3-oxo-C87-trans-keto-mycolate-pks13 <=> C87-trans-keto-mycolate-pks13 (rxn26569, EC 1.-.-.-)